NMUR2 (neuromedin U receptor 2)
Signalling relations curated in SPIKE. Organism: Homo sapiens.

Member of: Rhodopsin-beta (family)